Causal activity model. Organism: Mus musculus.

1. activity of Snord60 [mutant phenotype: PMID 24174535]
   is causally upstream of or within intracellular cholesterol transport [mutant phenotype: PMID 24174535] (3T3 Mouse Fibroblasts)
2. protein binding, enabled by Snord60 [physical interaction: PMID 24174535]
   input: Nop56 [PMID 24174535]
3. RNA binding, enabled by Fbl [physical interaction: PMID 24174535]
   input: Snord60 [PMID 24174535]
4. RNA binding, enabled by Nop56 [physical interaction: PMID 24174535]
   input: Snord60 [PMID 24174535]
5. protein binding, enabled by Snord60 [physical interaction: PMID 24174535]
   input: Fbl [PMID 24174535]

Gene products: Fbl, Nop56, Snord60

Model: Snord60 PMID:24174535